Pathway figure: Wiring diagram of selected elements of the yeast mating pheromone response pathway (see text for details)
Paper: A walk-through of the yeast mating pheromone response pathway. Lee Bardwell. Peptides. ;26(2):339-350. PMC3017506, F2
Automatic matches of the figure's words to Homo sapiens gene names (unchecked): CDC42, FAR1, SUCLG2, GNB1, GNB2, GNB3, GNB4, GNB5, ARHGEF2, SLC2A4RG, STK24, MAP3K1, PAK1, PAK2, PAK3, PAK4, PAK5, PAK6, MAP2K7, MAP2K1, MAP2K2, MAPK1, MAPK3, MAPK11, MAPK12, MAPK13, MAPK14, MAPK8, MAPK9, MAPK10, PTGR1, DDIT4
